# ZMYND15
Organism: Homo sapiens
Identifier: Q9H091
Protein name: Zinc finger MYND domain-containing protein 15

Regulation collected from pathway and interaction resources:
- HIF1A (Hypoxia-inducible factor 1-alpha) regulates transcription of ZMYND15 [HTRIdb; PMID 19828020]

Intercellular roles and location: intracellular